MNXR171939: N-(long-chain-acyl)ethanolamine deacylase

Reaction: ethanolamine (MNXM218) + octadecanoate (MNXM236) = N-octadecanoyl ethanolamine (MNXM82718) + H2O (WATER)
Mass and charge balanced.
EC numbers: 3.5.1.60 (N-(long-chain-acyl)ethanolamine deacylase)

The same reaction in each source database:
- MetaCyc RXN-20508: stearoyl ethanolamide + H2O => stearate + ethanolamine
- Rhea 63124: N-octadecanoyl ethanolamine + H2O = octadecanoate + ethanolamine
